Drug group: Lazertinib
KEGG drug group DG03205

Class
  Antineoplastic
  DG01918  Tyrosine kinase inhibitor
  DG01917  Receptor tyrosine kinase inhibitor
  DG03162  EGFR inhibitor
  Metabolizing enzyme substrate
  DG01633  CYP3A/CYP3A4 substrate
  DG02913  CYP3A4 substrate

Members
  D11980  Lazertinib (USAN/INN)
  D12245  Lazertinib mesylate (USAN); Lazertinib mesilate hydrate (JAN)  <JP/US>

Comment
  ATC code: L01EB09
